# STC2
Type: protein
Organism: Homo sapiens
Identifier: O76061
Protein name: Stanniocalcin-2

Curated causal relations that act on it:
HIF1A (Hypoxia-inducible factor 1-alpha) increases the expression of STC2 by transcriptional regulation.
  Evidence (PMID 18394600; Homo sapiens): With the ChIP assay, we demonstrated the direct binding of HIF-1alpha to STC2 promoter. These findings support the notion that HIF-1 is a potent stimulator of STC2 expression. Collectively, this is the first report to show that STC2 was aberrantly hypermethylated in human cancer cells. The findings demonstrated that STC2 epigenetic inactivation may interfere with HIF-1 mediated activation of STC2 expression.